One subsystem of iAF1260, a genome-scale metabolic model of Escherichia coli str. K-12 substr. MG1655: 6 reactions and 8 genes.

- Glycolaldehyde + H2O + Nicotinamide adenine dinucleotide → Glycolate + 2 H+ + Nicotinamide adenine dinucleotide - reduced in the cytosol. Glycolaldehyde dehydrogenase (EC 1.2.1.21), encoded by aldA.
- 10-Formyltetrahydrofolate + H2O → Formate + H+ + 5,6,7,8-Tetrahydrofolate in the cytosol. Formyltetrahydrofolate deformylase (EC 3.5.1.10), encoded by purU.
- Glycine + Nicotinamide adenine dinucleotide + 5,6,7,8-Tetrahydrofolate → CO2 + 5,10-Methylenetetrahydrofolate + Nicotinamide adenine dinucleotide - reduced + Ammonium in the cytosol. Glycine Cleavage System (EC 1.4.4.2, 1.8.1.4, 2.1.2.10), encoded by gcvH and gcvT and gcvP and lpd.
- 5,10-Methylenetetrahydrofolate + Nicotinamide adenine dinucleotide phosphate ⇌ 5,10-Methenyltetrahydrofolate + Nicotinamide adenine dinucleotide phosphate - reduced in the cytosol. Methylenetetrahydrofolate dehydrogenase (NADP) (EC 1.5.1.5), encoded by folD.
- H2O + 5,10-Methenyltetrahydrofolate ⇌ 10-Formyltetrahydrofolate + H+ in the cytosol. Methenyltetrahydrofolate cyclohydrolase (EC 3.5.4.9, 1.5.1.15), encoded by folD.
- 2 H+ + 5,10-Methylenetetrahydrofolate + Nicotinamide adenine dinucleotide - reduced → 5-Methyltetrahydrofolate + Nicotinamide adenine dinucleotide in the cytosol. 5,10-methylenetetrahydrofolate reductase (NADH) (EC 1.5.1.20), encoded by metF.

Subsystem: Folate Metabolism